naringenin 7-O-methyltransferase
KEGG ortholog K22440
Symbol: NOMT
EC: 2.1.1.232

Reactions catalysed
- S-Adenosyl-L-methionine + Naringenin <=> S-Adenosyl-L-homocysteine + Sakuranetin (R09791)

Pathways
- Flavonoid biosynthesis (map00941)
- Biosynthesis of secondary metabolites (map01110)

Functional classification
- Enzymes > 2. Transferases > 2.1  Transferring one-carbon groups > 2.1.1  Methyltransferases > 2.1.1.232  naringenin 7-O-methyltransferase

Genes in model organisms
- Oryza sativa japonica (Japanese rice): 4351866

Cross-references
- GO: 0102766

References
- Shimizu T et al. Purification and identification of naringenin 7-O-methyltransferase, a key enzyme in biosynthesis of flavonoid phytoalexin sakuranetin in rice. J Biol Chem 287:19315-25 (2012) doi:10.1074/jbc.M112.351270
